MNXR155382: Spontaneous conversion of glucuronide to cerivastatin-M31 in hepatocytes

Reaction: S-adenosyl-L-homocysteine + D-glucuronate + 2 H(+) + Cerivastatin-M31 = S-adenosyl-L-methionine + Cerivastatin-M23-glucuronide
Mass and charge balanced.
Compounds:
- S-adenosyl-L-homocysteine (MNXM1102167; chebi:57856), C14H20N6O5S, charge 0, SMILES NC1=NC=NC2=C1N=CN2[C@@H]1O[C@H](CSCC[C@H]([NH3+])C(=O)[O-])[C@@H](O)[C@H]1O
- D-glucuronate (MNXM1105765; chebi:58720), C6H9O7, charge -1, SMILES O=C([O-])[C@H]1OC(O)[C@H](O)[C@@H](O)[C@@H]1O
- H(+) (MNXM1; mnx:PROTON), H, charge 1, SMILES [H+]
- Cerivastatin-M31 (MNXM744670; biggM:crvsm31), C26H31FNNaO5, charge 0, SMILES COCC1=C(C2=CC=C(F)C=C2)C(C=CC2CC(O[Na])CC(=O)O2)=C(C(C)C)N=C1C(C)CO
- S-adenosyl-L-methionine (MNXM1363767; chebi:59789), C15H23N6O5S, charge 1, SMILES C[S+](CC[C@H]([NH3+])C(=O)[O-])C[C@H]1O[C@@H](N2C=NC3=C2N=CN=C3N)[C@H](O)[C@@H]1O
- Cerivastatin-M23-glucuronide (MNXM744674; biggM:cvm23gluc), C31H39FNNaO12, charge 0, SMILES COCC1=C(C2=CC=C(F)C=C2)C(/C=C/C(O)CC(O)C(=O)O[Na])=C(C(C)C)N=C1C(C)COC1OC(C(=O)O)C(O)C(O)C1O

The same reaction in each source database:
- BiGG CRVSM31hc (Spontaneous conversion of glucuronide to cerivastatin-M31 in hepatocytes): H+ + S-Adenosyl-L-homocysteine + D-Glucuronate + Cerivastatin-M31 = S-Adenosyl-L-methionine + Cerivastatin-M23-glucuronide
